Pathway figure: RTK and nRTK networks in H
Paper: Tyrosine Kinases in Helicobacter pylori Infections and Gastric Cancer. Bianca E. Chichirau, et al. Toxins (Basel). 2019 Oct;11(10):591. PMC6832112, F1
Automatic matches of the figure's words to Homo sapiens gene names (unchecked): EGFR, MMP9, MMP2, ADAM10, GRB2, GAB1, STAT3

Caption: RTK and nRTK networks in H. pylori pathogenesis. (A) H. pylori expresses adhesins (e.g., HopQ) and secretes virulence factors (e.g., VacA) and T4SS-delivered effectors such as CagA or ADP-heptose for persistent colonization of the human gastric epithelium. Integrin stimulation leads to the activation of FAK, SFK, and c-Abl, which stimulate CagA phosphorylation, cytoskeleton rearrangements, and cell motility/migration. Injection of ADP-heptose leads to a strong NF-κB-driven inflammation. (B) c-Met receptors are targeted via different mechanisms: CagA can substitute Gab1 adapter proteins and stimulate proliferation and pro-survival signals. Furthermore, MMP-2 and MMP-9 activities, which aid the motogenic response, are induced via c-Met-dependent signaling. Moreover, the sheddase ADAM10 is activated and targets the extracellular domain of c-Met. (C) H. pylori mediates EGFR activation and stabilizes its surface expression by the inhibition of its endocytosis and proteasomal degradation. (D) H. pylori induces JAK/STAT3 signaling during early infections, whereas the pathway is shut down during persistent colonization. CagA mediates the recruitment of the SHP2 phosphatase and prevents STAT binding via IL-R dephosphorylation. Additionally, H. pylori CGT facilitates cholesterol extraction from the outer cell membrane and, thus, disrupts lipid rafts which provide membranous signaling platforms for the JAK/STAT pathway. Abbr.: RTK, receptor tyrosine kinase; nRTK, non-receptor tyrosine kinase, HopQ, H. pylori outer membrane protein Q; VacA, vacuolating cytotoxin A; T4SS, Type IV secretion system A; CagA, cytotoxin-associated gene A; FAK, focal adhesion kinase; SFK, Src family kinase; NF-kB, nuclear factor kappa B; MMP, matrix metalloprotease; ADAM10, A Disintegrin and metalloproteinase domain-containing protein 10; EGFR, epidermal growth factor receptor; JAK/STAT3, Janus kinase/Signal Transducers and Activators of Transcription 3; SHP2, Src homology region 2 domain-containing phosphatase-2, IL-R, interleukin-receptor; CGT, cholesterol-glucosyltransferase.
